MNXR172308: leucyl aminopeptidase

Reaction: L-leucine + 4-nitroaniline = Leu-p-nitroanilide + H2O
Not balanced or not checked.
Compounds:
- L-leucine (MNXM1106761; chebi:57427), C6H13NO2, charge 0, SMILES CC(C)C[C@H]([NH3+])C(=O)[O-]
- 4-nitroaniline (MNXM2087; chebi:17064), C6H6N2O2, charge 0, SMILES NC1=CC=C([N+](=O)[O-])C=C1
- Leu-p-nitroanilide (MNXM168217; sabiorkM:29253)
- H2O (WATER; mnx:WATER), H2O, charge 0, SMILES [H]O[H]
EC numbers: 3.4.11; 3.4.11.1 (leucyl aminopeptidase); 3.4.11.2 (membrane alanyl aminopeptidase)

The same reaction in each source database:
- SABIO-RK 14444: H2O + Leu-p-nitroanilide = 4-Nitroaniline + Leucine
